Cldn10 (MGI:MGI:1913101)
Organism: Mus musculus
Type: Gene Ontology causal activity model

Other statements:
- Cldn10 (located in bicellular tight junction (part of metanephros; part of epithelial cell)) [direct assay: PMID 16520537]
- Cldn10 (located in cytoplasm (part of respiratory tract epithelial cell)) [direct assay: PMID 18757308]
- Cldn10 (located in plasma membrane (part of respiratory tract epithelial cell)) [direct assay: PMID 18757308]